One subsystem of Canto-Encalada2022-FBA of simultaneous degradation of ammonia and pollutants (BioModels BIOMD0000001061), a genome-scale metabolic model of Nitrosomonas europaea: 10 reactions and 8 genes.
The model assigns no subsystems; reactions are grouped by the KEGG pathway of their KEGG reaction, so a group may be only a fragment of its pathway.

1. 3,4-Dihydroxy-2-butanone-4-phosphate synthase, EC 4.1.99.12
   D-Ribulose 5-phosphate → 3,4-dihydroxy-2-butanone 4-phosphate + Formate + H+  (cytosol)
   Genes: ALW85_RS13330

2. Riboflavin synthase, EC 2.5.1.78, 2.5.1.9
   4-(1-D-Ribitylamino)-5-aminouracil + 3,4-dihydroxy-2-butanone 4-phosphate → 6,7-Dimethyl-8-(1-D-ribityl)lumazine + 2 H2O + Phosphate  (cytosol)
   Genes: ALW85_RS13335 or ALW85_RS13325

3. Riboflavin synthase, EC 2.5.1.9
   2 6,7-Dimethyl-8-(1-D-ribityl)lumazine → 4-(1-D-Ribitylamino)-5-aminouracil + Riboflavin  (cytosol)
   Genes: ALW85_RS13325

4. Riboflavin kinase, EC 2.7.1.26
   ATP + Riboflavin → ADP + FMN + H+  (cytosol)
   Genes: ALW85_RS05960

5. FMN adenylyltransferase, EC 2.7.7.2
   ATP + FMN + H+ → Flavin adenine dinucleotide oxidized + Diphosphate  (cytosol)
   Genes: ALW85_RS05960

6. FMN reductase, EC 1.5.1.-, 1.5.1.38, 1.5.1.39
   FMN + H+ + Nicotinamide adenine dinucleotide phosphate - reduced → Nicotinamide adenine dinucleotide phosphate + Reduced FMN  (cytosol)
   Genes: ALW85_RS05235

7. Diaminohydroxyphosphoribosylaminopryrimidine deaminase (25drapp), EC 3.5.4.26
   H+ + H2O + 2,5-Diamino-6-(ribosylamino)-4-(3H)-pyrimidinone 5'-phosphate → 5-Amino-6-(5'-phosphoribosylamino)uracil + Ammonium  (cytosol)
   Genes: ALW85_RS04145

8. 5-amino-6-(5-phosphoribosylamino)uracil reductase, EC 1.1.1.193
   5-Amino-6-(5'-phosphoribosylamino)uracil + H+ + Nicotinamide adenine dinucleotide phosphate - reduced → 5-Amino-6-(5'-phosphoribitylamino)uracil + Nicotinamide adenine dinucleotide phosphate  (cytosol)
   Genes: ALW85_RS04145

9. Pyrimidine phosphatase, EC 3.1.3.-, 3.1.3.104
   5-Amino-6-(5'-phosphoribitylamino)uracil + H2O → 4-(1-D-Ribitylamino)-5-aminouracil + Phosphate  (cytosol)
   Genes: ALW85_RS13325 and ALW85_RS13335

10. FAD reductase, EC 1.5.1.30, 1.5.1.45
   Flavin adenine dinucleotide oxidized + H+ + Nicotinamide adenine dinucleotide phosphate - reduced → Nicotinamide adenine dinucleotide phosphate + Flavin adenine dinucleotide reduced  (cytosol)
   Genes: ALW85_RS04460 and ALW85_RS04465

Subsystem: Riboflavin metabolism